Curated chemical-gene interactions, Comparative Toxicogenomics Database
Organism: organism not stated

The compound results in decreased activity of protein:
- CYP2E1 (PMID 7710944)

Compound: 1-phenylimidazole (MeSH C037738)
